RHEA:77083: pre-flavunoidine + reduced [NADPH--hemoprotein reductase] + O2 = 10-hydroxy-pre-flavunoidine + oxidized [NADPH--hemoprotein reductase] + H2O + H(+)

Left side:
- pre-flavunoidine [pre-flavunoidine(2+)]: CHEBI:194090; formula C22H42N2O, charge 2; SMILES CC1CCC2C13CCC1(C)OC2(C)C([NH2+]CCCCC[NH+](C)C)C1C3
- reduced [NADPH--hemoprotein reductase]: GENERIC:11964; reactive part FMNH2 (CHEBI:57618)
- O2 [dioxygen]: CHEBI:15379; formula O2, charge 0; SMILES O=O
Right side:
- 10-hydroxy-pre-flavunoidine: CHEBI:195495; formula C22H42N2O2, charge 2; SMILES CC1CCC2C3(C)OC4(C)CC(O)C12CC4C3[NH2+]CCCCC[NH+](C)C
- oxidized [NADPH--hemoprotein reductase]: GENERIC:11965; reactive part FMN (CHEBI:58210)
- H2O [water]: CHEBI:15377; formula H2O, charge 0; SMILES O
- H(+) [hydron]: CHEBI:15378; formula H, charge 1; SMILES [H+]
Reaction SMILES (left to right): CC1CCC2C13CCC1(C)OC2(C)C([NH2+]CCCCC[NH+](C)C)C1C3.CC1=C(C)C=C2C(=C1)NC1=C(NC(=O)NC1=O)N2C[C@H](O)[C@H](O)[C@H](O)COP(=O)([O-])[O-].O=O>>CC1CCC2C3(C)OC4(C)CC(O)C12CC4C3[NH2+]CCCCC[NH+](C)C.CC1=C(C)C=C2C(=C1)/N=C1/C(=O)[N-]C(=O)N=C1N2C[C@H](O)[C@H](O)[C@H](O)COP(=O)([O-])[O-].[H]O[H].[H+]
Status: approved, chemically balanced.

Enzymes curated in Swiss-Prot (1 proteins, 1 organisms):
- Aspergillus flavus (strain ATCC 200026 / FGSC A1120 / IAM 13836 / NRRL 3357 / JCM 12722 / SRRC 167): flvC, Cytochrome P450 monooxygenase flvC (B8NHD8; physiological direction left-to-right; experimental; PMID:31885262)

Literature: PMID:31885262
